Flavin-containing monooxygenase 3 (gene FMO3, UniProt Q8HYK3, BMDBP00891)

Organism: Bos taurus
Type: enzyme
General function: Involved in FAD binding

Associated metabolites
NADPH; FAD